Possible Homo sapiens genes, matched automatically to the figure's text: TFAM, GJA1, RHO, RHOD, RHOA, RHOB, RHOC, RAB7A, RAB7B, ATP8A2

Caption: Role played by glial cells in axonal regeneration. (A and C) Following SCI, neuronal damage signals prompt the release of damaged mitochondria from neurons. Subsequently, astrocytes phagocytose these damaged mitochondria, leading to increased expression levels of Rho-GTPase1 and TFAM within mitochondria. This activation triggers the Rho-related signaling pathway, facilitating mitochondrial transfer from astrocytes to neurons. (B) Injury-induced signaling activates the GJA1-20 K/CX43 signaling pathway in astrocytes, enabling mitochondria to mitigate oxidative stress and facilitating their transfer to neurons to sustain energy supply capacity. (D) Activation of the RAB7-related signaling pathway in astrocytes promotes astrocytic proliferation and facilitates association with peripheral astrocytes to provide ATP to neurons, thus fostering axonal regeneration
Paper: Mitochondrial dynamics reveal potential to facilitate axonal regeneration after spinal cord injury. Kaixuan Wang, et al. J Transl Med. 2025;23(NA). PMC12131810, F6
Pathway figure: Role played by glial cells in axonal regeneration
